Reaction: L-Tryptophan + O2 <-> L-Formylkynurenine (SABIO-RK) (part 1 of 2)

Anolis carolinensis: indoleamine 2,3-dioxygenase (EC 1.13.11.52), LOC100560005 (H9GF95). Source: Low efficiency IDO2 enzymes are conserved in lower vertebrates, whereas higher efficiency IDO1 enzymes are dispensable (PMID 25950090).
  L-Tryptophan + O2 => L-Formylkynurenine; cofactor Heme; rate law Michaelis-Menten; recombinant; pH 6.5, 37 °C; kcat/Km(L-Tryptophan) 1945 M^-1 s^-1, kcat 0.1583 ± 0.001167 s^-1, Km(L-Tryptophan) 8.14e-05 ± 2.1e-06 M, concentration(L-Tryptophan) 0.0002 to 0.0032 M
  L-Tryptophan + O2 => L-Formylkynurenine; cofactor Heme
Aspergillus oryzae: indoleamine 2,3-dioxygenase (EC 1.13.11.52), AO090020000618 (Q2U3U2). Source: Molecular evolution and characterization of fungal indoleamine 2,3-dioxygenases (PMID 21170645).
  L-Tryptophan + O2 => L-Formylkynurenine; rate law Michaelis-Menten; recombinant; pH 6.5, 37 °C; kcat 0.84 ± 0.01167 s^-1, Km(L-Tryptophan) 0.000154 ± 9e-06 M, concentration(L-Tryptophan) 0 to 0.003 M, kcat/Km(L-Tryptophan) 5000 M^-1 s^-1
Aspergillus oryzae: indoleamine 2,3-dioxygenase (EC 1.13.11.52), AO090003001248 (Q2UJE7). Source: Molecular evolution and characterization of fungal indoleamine 2,3-dioxygenases (PMID 21170645).
  L-Tryptophan + O2 => L-Formylkynurenine; rate law Michaelis-Menten; recombinant; pH 7.5, 37 °C; kcat 31.89 ± 0.2633 s^-1, concentration(L-Tryptophan) 0 to 0.03 M, kcat/Km(L-Tryptophan) 2.267e+04 M^-1 s^-1, Km(L-Tryptophan) 0.0014 ± 0.0001 M
  O2 + L-Tryptophan => L-Formylkynurenine
Canis lupus: tryptophan 2,3-dioxygenase (EC 1.13.11.11). Source: Development of a mass spectrometry-based tryptophan 2, 3-dioxygenase assay using liver cytosol from multiple species (PMID 29959909).
  O2 + L-Tryptophan => L-Formylkynurenine; tissue liver; cofactor Heme; rate law Michaelis-Menten; pH 7.4, 37 °C; concentration(unknown compound) 1 mg/ml, Km(L-Tryptophan) 5.5e-05 M, concentration(L-Tryptophan) 1e-05 to 0.01 M
  L-Tryptophan + O2 => L-Formylkynurenine; tissue liver; inhibited by GNE-A; cofactor Heme
  L-Tryptophan + O2 => L-Formylkynurenine; tissue liver; inhibited by GNE-B; cofactor Heme
  L-Tryptophan + O2 => L-Formylkynurenine; tissue liver; inhibited by GNE-C; cofactor Heme
  O2 + L-Tryptophan => L-Formylkynurenine; tissue liver; inhibited by GNE-E; cofactor Heme
Cupriavidus metallidurans: tryptophan 2,3-dioxygenase (EC 1.13.11.11), kynA (Q1LK00). Source: NAD biosynthesis: identification of the tryptophan to quinolinate pathway in bacteria (PMID 14700627).
  O2 + L-Tryptophan => L-Formylkynurenine; cofactor Fe2+, Heme; rate law Michaelis-Menten; recombinant; pH 7, 22 °C; kcat 22.6 s^-1, kcat/Km(L-Tryptophan) 6.4e+04 M^-1 s^-1, concentration(unknown compound) 1e-07 M, Km(L-Tryptophan) 0.00035 ± 0.0003 M, concentration(L-Tryptophan) 0 to 0.0004 M
Danio rerio: indoleamine 2,3-dioxygenase (EC 1.13.11.52).
  L-Tryptophan + O2 => L-Formylkynurenine; rate law Michaelis-Menten; recombinant; pH 6.5, 37 °C; concentration(L-Tryptophan) 0.0008 to 0.0264 M, kcat 1.155 ± 0.07 s^-1, Km(L-Tryptophan) 0.037 ± 0.0034 M, kcat/Km(L-Tryptophan) 31.67 M^-1 s^-1
  L-Tryptophan + O2 => L-Formylkynurenine; rate law Michaelis-Menten; recombinant; pH 7.5, 37 °C; kcat 1.65 ± 0.125 s^-1, kcat/Km(L-Tryptophan) 48.33 M^-1 s^-1, Km(L-Tryptophan) 0.0339 ± 0.004 M, concentration(L-Tryptophan) 0.0008 to 0.0264 M
  L-Tryptophan + O2 => L-Formylkynurenine; rate law Inhibition; recombinant; pH 7.5, 37 °C; concentration(L-Tryptophan) 0.0008 to 0.0264 M, Ki(L-1-Methyltryptophan) 0.0009888 ± 4.5e-05 M, concentration(L-1-Methyltryptophan) 0 to 0.0012 M, concentration(unknown compound) 2e-07 M
Danio rerio: indoleamine 2,3-dioxygenase (EC 1.13.11.52), ido1 (A2Q0R5). Source: Evolution of vertebrate indoleamine 2,3-dioxygenases (PMID 18026683).
  L-Tryptophan + O2 => L-Formylkynurenine; tissue gut; recombinant; pH 6.5, 37 °C; kcat/Km(L-Tryptophan) 93.33 M^-1 s^-1, Km(L-Tryptophan) 0.02815 ± 0.001045 M, concentration(unknown compound) 0.02 mg/ml, kcat 2.628 s^-1, concentration(L-Tryptophan) 0.0008 to 0.0264 M
Gallus gallus: indoleamine 2,3-dioxygenase (EC 1.13.11.52).
  O2 + L-Tryptophan => L-Formylkynurenine; rate law Michaelis-Menten; recombinant; pH 6.5, 37 °C; kcat 0.62 ± 0.01 s^-1, Km(L-Tryptophan) 0.0041 ± 0.0002 M, concentration(L-Tryptophan) 0.0008 to 0.0264 M, kcat/Km(L-Tryptophan) 151.7 M^-1 s^-1
  L-Tryptophan + O2 => L-Formylkynurenine; rate law Michaelis-Menten; recombinant; pH 7.5, 37 °C; kcat 0.73 ± 0.01 s^-1, Km(L-Tryptophan) 0.0023 ± 0.0001 M, concentration(L-Tryptophan) 0.0008 to 0.0264 M, kcat/Km(L-Tryptophan) 311.7 M^-1 s^-1
  L-Tryptophan + O2 => L-Formylkynurenine; rate law Inhibition; recombinant; pH 7.5, 37 °C; concentration(L-1-Methyltryptophan) 0 to 0.0002 M, concentration(L-Tryptophan) 0.0008 to 0.0264 M, concentration(unknown compound) 2e-07 M, Ki(L-1-Methyltryptophan) 6.46e-05 ± 2.2e-06 M
Gallus gallus: indoleamine 2,3-dioxygenase (EC 1.13.11.52). Source: Low efficiency IDO2 enzymes are conserved in lower vertebrates, whereas higher efficiency IDO1 enzymes are dispensable (PMID 25950090).
  L-Tryptophan + O2 => L-Formylkynurenine; cofactor Heme; rate law Michaelis-Menten; recombinant; pH 8, 37 °C; concentration(L-Tryptophan) 0.0002 to 0.0105 M, kcat/Km(L-Tryptophan) 485 M^-1 s^-1, Km(L-Tryptophan) 0.001842 ± 4.6e-05 M, kcat 0.895 ± 0.0075 s^-1
  O2 + L-Tryptophan => L-Formylkynurenine; cofactor Heme
Homo sapiens: tryptophan 2,3-dioxygenase (EC 1.13.11.11), TDO2 (P48775). Source: A kinetic, spectroscopic, and redox study of human tryptophan 2,3-dioxygenase (PMID 18370401).
  O2 + L-Tryptophan => L-Formylkynurenine; tissue liver; cofactor Heme; rate law Michaelis-Menten; recombinant; pH 8, 25 °C; kcat 1.4 ± 0.019 s^-1, Km(L-Tryptophan) 0.000222 ± 1.5e-05 M
Homo sapiens: tryptophan 2,3-dioxygenase (EC 1.13.11.11), TDO2 (P48775). Source: Structural and functional analyses of human tryptophan 2,3-dioxygenase (PMID 25066423).
  L-Tryptophan + O2 => L-Formylkynurenine; cofactor Heme; rate law Michaelis-Menten; recombinant; pH 8, 25 °C; Km(L-Tryptophan) 0.000153 ± 1.2e-05 M, concentration(unknown compound) 1e-06 M, kcat/Km(L-Tryptophan) 6380 M^-1 s^-1, kcat 0.976 ± 0.033 s^-1
  L-Tryptophan + O2 => L-Formylkynurenine; cofactor Heme; rate law Michaelis-Menten; recombinant; pH 8, 25 °C; kcat 1.071 ± 0.036 s^-1, Km(L-Tryptophan) 0.000135 ± 1.1e-05 M, kcat/Km(L-Tryptophan) 7930 M^-1 s^-1, concentration(unknown compound) 1e-06 M
  L-Tryptophan + O2 => L-Formylkynurenine; cofactor Heme
  O2 + L-Tryptophan => L-Formylkynurenine; cofactor Heme
Homo sapiens: tryptophan 2,3-dioxygenase (EC 1.13.11.11), TDO2 (P48775). Source: Hypertryptophanemia due to tryptophan 2,3-dioxygenase deficiency (PMID 28285122).
  L-Tryptophan + O2 => L-Formylkynurenine; cofactor Heme; rate law Michaelis-Menten; recombinant; pH 7.4, 22 °C; Km(L-Tryptophan) 0.000132 ± 2.5e-05 M, kcat 0.54 ± 0.02 s^-1
  L-Tryptophan + O2 => L-Formylkynurenine; cofactor Heme
Homo sapiens: tryptophan 2,3-dioxygenase (EC 1.13.11.11), TDO2 (P48775). Source: Development of a mass spectrometry-based tryptophan 2, 3-dioxygenase assay using liver cytosol from multiple species (PMID 29959909).
  L-Tryptophan + O2 => L-Formylkynurenine; tissue liver; cofactor Heme; rate law Michaelis-Menten; pH 7.4, 37 °C; concentration(unknown compound) 1 mg/ml, concentration(L-Tryptophan) 1e-05 to 0.01 M, Km(L-Tryptophan) 0.00019 ± 2.4e-05 M
  O2 + L-Tryptophan => L-Formylkynurenine; tissue liver; inhibited by GNE-A; cofactor Heme
  L-Tryptophan + O2 => L-Formylkynurenine; tissue liver; inhibited by GNE-B; cofactor Heme
  L-Tryptophan + O2 => L-Formylkynurenine; tissue liver; inhibited by GNE-C; cofactor Heme
  O2 + L-Tryptophan => L-Formylkynurenine; tissue liver; inhibited by GNE-D; cofactor Heme
  O2 + L-Tryptophan => L-Formylkynurenine; tissue liver; inhibited by GNE-E; cofactor Heme
  L-Tryptophan + O2 => L-Formylkynurenine; tissue liver; inhibited by GNE-E; cofactor Heme
  O2 + L-Tryptophan => L-Formylkynurenine; tissue liver; inhibited by GNE-C; cofactor Heme
  O2 + L-Tryptophan => L-Formylkynurenine; tissue liver; inhibited by GNE-B; cofactor Heme
  L-Tryptophan + O2 => L-Formylkynurenine; tissue liver; inhibited by GNE-A; cofactor Heme
  O2 + L-Tryptophan => L-Formylkynurenine; tissue liver; inhibited by 680C91; cofactor Heme
  L-Tryptophan + O2 => L-Formylkynurenine; tissue liver; inhibited by LM10; cofactor Heme
  L-Tryptophan + O2 => L-Formylkynurenine; tissue liver; inhibited by Epacadostat; cofactor Heme
Homo sapiens: tryptophan 2,3-dioxygenase (EC 1.13.11.11), TDO2 (P48775). Source: Discovery and characterization of natural products as novel indoleamine 2,3-dioxygenase 1 inhibitors through high-throughput screening (PMID 31197246).
  O2 + L-Tryptophan => L-Formylkynurenine; inhibited by 9-O-Demethyltrigonostemone; cofactor Heme
  L-Tryptophan + O2 => L-Formylkynurenine; inhibited by Shikonin; cofactor Heme
  L-Tryptophan + O2 => L-Formylkynurenine; inhibited by 9-O-Demethyltrigonostemone; cofactor Heme
  O2 + L-Tryptophan => L-Formylkynurenine; inhibited by Dihydrotanshinone I; cofactor Heme
Homo sapiens: indoleamine 2,3-dioxygenase (EC 1.13.11.52).
  O2 + L-Tryptophan => L-Formylkynurenine; recombinant; pH 6.5, 37 °C; kcat 6.062 s^-1, concentration(L-Tryptophan) 1e-05 to 0.0001 M, Km(L-Tryptophan) 2.123e-05 ± 7.034e-06 M, kcat/Km(L-Tryptophan) 2.855e+05 M^-1 s^-1, concentration(unknown compound) 5e-05 to 0.0002 mg/ml
  L-Tryptophan + O2 => L-Formylkynurenine; rate law Michaelis-Menten; recombinant; pH 6.5, 37 °C; concentration(L-Tryptophan) 5e-06 to 0.0006 M, Vmax/Km(L-Tryptophan) 4.333e+04 M^-1 s^-1, Km(L-Tryptophan) 7.4e-05 ± 1.5e-05 M, Vmax 3.3 ± 0.2167 s^-1
  L-Tryptophan + O2 => L-Formylkynurenine; rate law Competitive inhibition; recombinant; pH 6.5, 37 °C; concentration(L-1-Methyltryptophan) 5e-05 to 0.0005 M, Ki(L-1-Methyltryptophan) 6.2e-05 ± 1e-05 M, concentration(L-Tryptophan) 2.5e-05 to 0.0002 M
  O2 + L-Tryptophan => L-Formylkynurenine; rate law Noncompetitive inhibition; recombinant; pH 6.5, 37 °C; Ki(Norharmane) 0.00128 ± 0.00011 M, concentration(L-Tryptophan) 2.5e-05 to 0.0002 M, concentration(Norharmane) 5e-05 to 0.0005 M
  O2 + L-Tryptophan => L-Formylkynurenine; rate law Uncompetitive inhibition; recombinant; pH 6.5, 37 °C; Ki(Shikonin) 1.4e-06 M, concentration(L-Tryptophan) 7.5e-06 to 3e-05 M, concentration(unknown compound) 1.7e-08 M
Homo sapiens: indoleamine 2,3-dioxygenase (EC 1.13.11.52), IDO1 (P14902). Source: Human placental indoleamine 2,3-dioxygenase: cellular localization and characterization of an enzyme preventing fetal rejection (PMID 10564724).
  L-Tryptophan + O2 => L-Formylkynurenine; tissue placenta; cofactor Heme; rate law Michaelis-Menten; pH 6.5, 37 °C; Vmax 8.5e-09 mol s^-1 g^-1, Km(L-Tryptophan) 2.46e-05 M, concentration(L-Tryptophan) 0 to 0.0004 M, concentration(unknown compound) 1 mg/ml
  L-Tryptophan + O2 => L-Formylkynurenine; tissue placenta; inhibited by 1-Methyltryptophan; cofactor Heme; rate law Inhibition; pH 6.5, 37 °C; concentration(unknown compound) 1 mg/ml, concentration(1-Methyltryptophan) 0 M, Km(L-Tryptophan) 2.42e-05 M, concentration(L-Tryptophan) 0 to 0.1 M, Vmax 7e-09 mol s^-1 g^-1
  L-Tryptophan + O2 => L-Formylkynurenine; tissue placenta; inhibited by 1-Methyltryptophan; cofactor Heme; rate law Inhibition; pH 6.5, 37 °C; Km(L-Tryptophan) 3.37e-05 M, concentration(unknown compound) 1 mg/ml, concentration(1-Methyltryptophan) 4e-05 M, Vmax 6.833e-09 mol s^-1 g^-1, concentration(L-Tryptophan) 0 to 0.1 M
  O2 + L-Tryptophan => L-Formylkynurenine; tissue placenta; inhibited by 1-Methyltryptophan; cofactor Heme; rate law Inhibition; pH 6.5, 37 °C; concentration(L-Tryptophan) 0 to 0.1 M, Km(L-Tryptophan) 9.33e-05 M, concentration(unknown compound) 1 mg/ml, concentration(1-Methyltryptophan) 0.0002 M, Vmax 6.667e-09 mol s^-1 g^-1
  O2 + L-Tryptophan => L-Formylkynurenine; tissue placenta; inhibited by 1-Methyltryptophan; cofactor Heme; rate law Inhibition; pH 6.5, 37 °C; concentration(1-Methyltryptophan) 0.0004 M, Vmax 6.5e-09 mol s^-1 g^-1, concentration(L-Tryptophan) 0 to 0.1 M, concentration(unknown compound) 1 mg/ml, Km(L-Tryptophan) 0.0001556 M
  L-Tryptophan + O2 => L-Formylkynurenine; tissue placenta; inhibited by Norharmane; cofactor Heme; rate law Inhibition; pH 6.5, 37 °C; Km(L-Tryptophan) 2.55e-05 M, concentration(unknown compound) 1 mg/ml, concentration(L-Tryptophan) 0 to 0.1 M, concentration(Norharmane) 0 M, Vmax 7.667e-09 mol s^-1 g^-1
  O2 + L-Tryptophan => L-Formylkynurenine; tissue placenta; inhibited by Norharmane; cofactor Heme; rate law Inhibition; pH 6.5, 37 °C; concentration(unknown compound) 1 mg/ml, concentration(L-Tryptophan) 0 to 0.1 M, concentration(Norharmane) 0.0001 M, Km(L-Tryptophan) 2.38e-05 M, Vmax 5.833e-09 mol s^-1 g^-1
  L-Tryptophan + O2 => L-Formylkynurenine; tissue placenta; inhibited by Norharmane; cofactor Heme; rate law Inhibition; pH 6.5, 37 °C; Km(L-Tryptophan) 1.9e-05 M, concentration(Norharmane) 0.0002 M, Vmax 3.667e-09 mol s^-1 g^-1, concentration(L-Tryptophan) 0 to 0.1 M, concentration(unknown compound) 1 mg/ml
  L-Tryptophan + O2 => L-Formylkynurenine; tissue placenta; inhibited by Norharmane; cofactor Heme; rate law Inhibition; pH 6.5, 37 °C; Vmax 1.833e-09 mol s^-1 g^-1, concentration(Norharmane) 0.0005 M, Km(L-Tryptophan) 1.05e-05 M, concentration(L-Tryptophan) 0 to 0.1 M, concentration(unknown compound) 1 mg/ml
  L-Tryptophan + O2 => L-Formylkynurenine; tissue placenta; inhibited by 1-Methyltryptophan; cofactor Heme; rate law Competitive inhibition; pH 6.5, 37 °C; concentration(1-Methyltryptophan) 0 to 0.0004 M, Vmax 7e-09 to 8.5e-09 mol s^-1 g^-1, concentration(unknown compound) 1 mg/ml, concentration(L-Tryptophan) 0 to 0.1 M, Km(L-Tryptophan) 2.42e-05 to 2.55e-05 M, Ki(1-Methyltryptophan) 6.8e-05 M
  O2 + L-Tryptophan => L-Formylkynurenine; tissue placenta; inhibited by Norharmane; cofactor Heme; rate law Uncompetitive inhibition; pH 6.5, 37 °C; Ki(Norharmane) 0.000176 M, concentration(L-Tryptophan) 0 to 0.1 M, Km(L-Tryptophan) 2.42e-05 to 2.55e-05 M, Vmax 7e-09 to 8.5e-09 mol s^-1 g^-1, concentration(Norharmane) 0 to 0.0005 M, concentration(unknown compound) 1 mg/ml
Homo sapiens: indoleamine 2,3-dioxygenase (EC 1.13.11.52), IDO1 (P14902). Source: Expression and purification of recombinant human indoleamine 2, 3-dioxygenase (PMID 10833386).
  L-Tryptophan + O2 => L-Formylkynurenine; cofactor Heme; recombinant; pH 6.5, 37 °C; Km(L-Tryptophan) 2e-05 M, Vmax 1.55 mol s^-1 mol^-1, concentration(L-Tryptophan) 0 to 0.0004 M
Homo sapiens: indoleamine 2,3-dioxygenase (EC 1.13.11.52), IDO1 (P14902). Source: Inhibition of indoleamine 2,3-dioxygenase, an immunoregulatory target of the cancer suppression gene Bin1, potentiates cancer chemotherapy (PMID 15711557).
  L-Tryptophan + O2 => L-Formylkynurenine; inhibited by 1-Methyltryptophan; cofactor Heme; rate law Inhibition; recombinant; pH 6.5, 37 °C; concentration(L-Tryptophan) 0 to 0.0002 M, concentration(1-Methyltryptophan) 0 to 0.0001 M, Ki(1-Methyltryptophan) 3.42e-05 to 3.46e-05 M
  L-Tryptophan + O2 => L-Formylkynurenine; inhibited by Necrostatin-1; cofactor Heme; rate law Competitive inhibition; recombinant; pH 6.5, 37 °C; concentration(L-Tryptophan) 0 to 0.0002 M, concentration(Necrostatin-1) 0 to 0.0001 M, Ki(Necrostatin-1) 1.14e-05 to 1.16e-05 M
  O2 + L-Tryptophan => L-Formylkynurenine; inhibited by 1-Methyltryptophan; cofactor Heme
  O2 + L-Tryptophan => L-Formylkynurenine; inhibited by Necrostatin-1; cofactor Heme
Homo sapiens: indoleamine 2,3-dioxygenase (EC 1.13.11.52), IDO1 (P14902). Source: Evolution of vertebrate indoleamine 2,3-dioxygenases (PMID 18026683).
  L-Tryptophan + O2 => L-Formylkynurenine; tissue small intestine; recombinant; pH 6.5, 37 °C; concentration(unknown compound) 5e-05 to 0.0002 mg/ml, Km(L-Tryptophan) 1.815e-05 ± 3.305e-06 M, kcat/Km(L-Tryptophan) 4.132e+05 M^-1 s^-1, concentration(L-Tryptophan) 1e-05 to 0.0001 M, kcat 7.5 s^-1
Homo sapiens: indoleamine 2,3-dioxygenase (EC 1.13.11.52), IDO1 (P14902). Source: Indoleamine 2,3-dioxygenase is the anticancer target for a novel series of potent naphthoquinone-based inhibitors (PMID 18318466).
  L-Tryptophan + O2 => L-Formylkynurenine; inhibited by 2,3-Dichloro-1,4-naphthoquinone; cofactor Heme
  L-Tryptophan + O2 => L-Formylkynurenine; inhibited by 2-Methoxy-1,4-naphthoquinone; cofactor Heme
  O2 + L-Tryptophan => L-Formylkynurenine; inhibited by 1,4-Naphthoquinone; cofactor Heme
  L-Tryptophan + O2 => L-Formylkynurenine; inhibited by 5-Hydroxy-1,4-naphthoquinone; cofactor Heme
  L-Tryptophan + O2 => L-Formylkynurenine; inhibited by Menadione; cofactor Heme
  L-Tryptophan + O2 => L-Formylkynurenine; inhibited by 1,2-Naphthoquinone; cofactor Heme
  L-Tryptophan + O2 => L-Formylkynurenine; inhibited by 2-Hydroxy-1,4-naphthoquinone; cofactor Heme
  L-Tryptophan + O2 => L-Formylkynurenine; inhibited by (S)-2-Amino-5-((R)-1-(carboxymethylamino)-3-(3-methyl-1,4-dioxo-1,4-dihydronaphthalen-2-ylthio)-1-oxopropan-2-ylamino)-5-oxopentanoic acid; cofactor Heme
  O2 + L-Tryptophan => L-Formylkynurenine; inhibited by S-(1,4-Dihydroxy-3-methylnaphthalen-2-yl)glutathione; cofactor Heme
  L-Tryptophan + O2 => L-Formylkynurenine; inhibited by Xyloidone; cofactor Heme
  L-Tryptophan + O2 => L-Formylkynurenine; inhibited by Methyl 2-methyl-5,10-dioxo-5,10-dihydro-2H-benzo[g]chromene-2-carboxylate; cofactor Heme
  O2 + L-Tryptophan => L-Formylkynurenine; inhibited by 2,2-Dimethyl-3,4-epoxy-2H-naphtho[2,3-b]pyran-5,10-dione; cofactor Heme
  O2 + L-Tryptophan => L-Formylkynurenine; inhibited by (3S,4S)-4-(Benzylamino)-3-hydroxy-2,2-dimethyl-3,4-dihydrobenzo[g]chromene-5,10-dione; cofactor Heme
  L-Tryptophan + O2 => L-Formylkynurenine; inhibited by (3R,4S)-4-(Benzylamino)-3-hydroxy-2,2-dimethyl-3,4-dihydro-2H-benzo[g]chromene-5,10-dione; cofactor Heme
  L-Tryptophan + O2 => L-Formylkynurenine; inhibited by (3S,4S)-4-(Allylamino)-3-hydroxy-2,2-dimethyl-3,4-dihydro-2H-benzo[g]chromene-5,10-dione; cofactor Heme
  L-Tryptophan + O2 => L-Formylkynurenine; inhibited by (3R,4S)-4-(Allylamino)-3-hydroxy-2,2-dimethyl-3,4-dihydro-2H-benzo[g]chromene-5,10-dione; cofactor Heme
  O2 + L-Tryptophan => L-Formylkynurenine; inhibited by (3S,4S)-4-(Butylamino)-3-hydroxy-2,2-dimethyl-3,4-dihydro-2H-benzo[g]chromene-5,10-dione; cofactor Heme
  L-Tryptophan + O2 => L-Formylkynurenine; inhibited by (3R,4S)-4-(Butylamino)-3-hydroxy-2,2-dimethyl-3,4-dihydro-2H-benzo[g]chromene-5,10-dione; cofactor Heme
  L-Tryptophan + O2 => L-Formylkynurenine; inhibited by (3S,4S)-3-Hydroxy-2,2-dimethyl-4-(4-morpholinyl)-3,4-dihydro-2H-benzo[g]chromene-5,10-dione; cofactor Heme
  O2 + L-Tryptophan => L-Formylkynurenine; inhibited by (3R,4S)-3-Hydroxy-2,2-dimethyl-4-(4-morpholinyl)-3,4-dihydro-2H-benzo[g]chromene-5,10-dione; cofactor Heme
  L-Tryptophan + O2 => L-Formylkynurenine; inhibited by (3S,4S)-3-Hydroxy-4-methoxy-2,2-dimethyl-3,4-dihydro-2H-benzo[g]chromene-5,10-dione; cofactor Heme
  O2 + L-Tryptophan => L-Formylkynurenine; inhibited by (3R,4S)-3-Hydroxy-4-methoxy-2,2-dimethyl-3,4-dihydro-2H-benzo[g]chromene-5,10-dione; cofactor Heme
  L-Tryptophan + O2 => L-Formylkynurenine; inhibited by (3S,4S)-4-(Benzyloxy)-3-hydroxy-2,2-dimethyl-3,4-dihydro-2H-benzo[g]chromene-5,10-dione; cofactor Heme
  O2 + L-Tryptophan => L-Formylkynurenine; inhibited by (3R,4S)-4-(Benzylsulfanyl)-3-hydroxy-2,2-dimethyl-3,4-dihydro-2H-benzo[g]chromene-5,10-dione; cofactor Heme
  L-Tryptophan + O2 => L-Formylkynurenine; inhibited by (3S,4S)-4-(Benzylsulfanyl)-3-hydroxy-2,2-dimethyl-3,4-dihydro-2H-benzo[g]chromene-5,10-dione; cofactor Heme
  O2 + L-Tryptophan => L-Formylkynurenine; inhibited by alpha-Lapachone; cofactor Heme
  O2 + L-Tryptophan => L-Formylkynurenine; inhibited by (3S,4R)-3-Bromo-4-hydroxy-2,2-dimethyl-3,4-dihydro-2H-benzo[g]chromene-5,10-dione; cofactor Heme
  L-Tryptophan + O2 => L-Formylkynurenine; inhibited by (3R,4R)-3,4-Dihydroxy-2,2-dimethyl-3,4-dihydro-2H-benzo[g]chromene-5,10-dione; cofactor Heme
  O2 + L-Tryptophan => L-Formylkynurenine; inhibited by 6-Hydroxy-2,2-dimethyl-2H-benzo[g]chromene-5,10-dione; cofactor Heme
  O2 + L-Tryptophan => L-Formylkynurenine; inhibited by 6-Methoxy-2,2-dimethyl-2H-benzo[g]chromene-5,10-dione; cofactor Heme
  O2 + L-Tryptophan => L-Formylkynurenine; inhibited by 7-Hydroxy-2,2-dimethyl-2H-benzo[g]chromene-5,10-dione; cofactor Heme
  L-Tryptophan + O2 => L-Formylkynurenine; inhibited by 7-Methoxy-2,2-dimethyl-2H-benzo[g]chromene-5,10-dione; cofactor Heme
  O2 + L-Tryptophan => L-Formylkynurenine; inhibited by 8-Hydroxy-2,2-dimethyl-2H-benzo[g]chromene-5,10-dione; cofactor Heme
  L-Tryptophan + O2 => L-Formylkynurenine; inhibited by 8-Methoxy-2,2-dimethyl-2H-benzo[g]chromene-5,10-dione; cofactor Heme
  O2 + L-Tryptophan => L-Formylkynurenine; inhibited by alpha-Caryopterone; cofactor Heme
  O2 + L-Tryptophan => L-Formylkynurenine; inhibited by 9-Methoxy-2,2-dimethyl-2H-benzo[g]chromene-5,10-dione; cofactor Heme
  L-Tryptophan + O2 => L-Formylkynurenine; inhibited by (3S,4S)-4-(Benzylamino)-3,6-dihydroxy-2,2-dimethyl-3,4-dihydro-2H-benzo[g]chromene-5,10-dione; cofactor Heme
  L-Tryptophan + O2 => L-Formylkynurenine; inhibited by (3S,4S)-4-(Benzylamino)-3,9-dihydroxy-2,2-dimethyl-3,4-dihydro-2H-benzo[g]chromene-5,10-dione; cofactor Heme
  L-Tryptophan + O2 => L-Formylkynurenine; inhibited by (3S,4S)-4-(Benzylamino)-3-hydroxy-2,2-dimethyl-3,4-dihydrobenzo[g]chromene-5,10-dione; cofactor Heme; rate law Uncompetitive inhibition; recombinant; pH 6.5, 37 °C; concentration(unknown compound) 2.7e-08 M, concentration(L-Tryptophan) 2.5e-05 to 0.0002 M, Ki((3S,4S)-4-(Benzylamino)-3-hydroxy-2,2-dimethyl-3,4-dihydrobenzo[g]chromene-5,10-dione) 7e-08 M, concentration((3S,4S)-4-(Benzylamino)-3-hydroxy-2,2-dimethyl-3,4-dihydrobenzo[g]chromene-5,10-dione) 1.83e-08 to 1.65e-07 M
  O2 + L-Tryptophan => L-Formylkynurenine; inhibited by (3R,4S)-4-(Butylamino)-3-hydroxy-2,2-dimethyl-3,4-dihydro-2H-benzo[g]chromene-5,10-dione; cofactor Heme; rate law Uncompetitive inhibition; recombinant; pH 6.5, 37 °C; concentration((3R,4S)-4-(Butylamino)-3-hydroxy-2,2-dimethyl-3,4-dihydro-2H-benzo[g]chromene-5,10-dione) 2.73e-08 to 2.46e-07 M, concentration(L-Tryptophan) 2.5e-05 to 0.0002 M, Ki((3R,4S)-4-(Butylamino)-3-hydroxy-2,2-dimethyl-3,4-dihydro-2H-benzo[g]chromene-5,10-dione) 6.1e-08 M, concentration(unknown compound) 2.7e-08 M
  L-Tryptophan + O2 => L-Formylkynurenine; inhibited by (3S,4S)-4-(Benzylamino)-3,9-dihydroxy-2,2-dimethyl-3,4-dihydro-2H-benzo[g]chromene-5,10-dione; cofactor Heme; rate law Uncompetitive inhibition; recombinant; pH 6.5, 37 °C; concentration(L-Tryptophan) 2.5e-05 to 0.0002 M, concentration(unknown compound) 2.7e-08 M, concentration((3S,4S)-4-(Benzylamino)-3,9-dihydroxy-2,2-dimethyl-3,4-dihydro-2H-benzo[g]chromene-5,10-dione) 1.97e-08 to 1.77e-07 M, Ki((3S,4S)-4-(Benzylamino)-3,9-dihydroxy-2,2-dimethyl-3,4-dihydro-2H-benzo[g]chromene-5,10-dione) 6.6e-08 M
Homo sapiens: indoleamine 2,3-dioxygenase (EC 1.13.11.52), IDO1 (P14902). Source: The role of serine 167 in human indoleamine 2,3-dioxygenase: a comparison with tryptophan 2,3-dioxygenase (PMID 18370410).
  L-Tryptophan + O2 => L-Formylkynurenine; cofactor Heme; rate law Michaelis-Menten; recombinant; pH 8, 25 °C; concentration(L-Tryptophan) 0 to 4e-05 M, kcat 1.4 ± 0.05 s^-1, Km(L-Tryptophan) 7e-06 ± 8e-07 M
  L-Tryptophan + O2 => L-Formylkynurenine; cofactor Heme
  O2 + L-Tryptophan => L-Formylkynurenine; cofactor Heme
Homo sapiens: indoleamine 2,3-dioxygenase (EC 1.13.11.52), IDO1 (P14902). Source: Reassessment of the reaction mechanism in the heme dioxygenases (PMID 19275153).
  L-Tryptophan + O2 => L-Formylkynurenine; inhibited by L-1-Methyltryptophan; cofactor Heme; rate law Competitive inhibition; recombinant; pH 8, 25 °C; Ki(L-1-Methyltryptophan) 3.4e-06 ± 4e-07 M
  L-Tryptophan + O2 => L-Formylkynurenine; inhibited by L-1-Methyltryptophan; cofactor Heme
Homo sapiens: indoleamine 2,3-dioxygenase (EC 1.13.11.52), IDO1 (P14902). Source: Inhibitory substrate binding site of human indoleamine 2,3-dioxygenase (PMID 19737010).
  O2 + L-Tryptophan => L-Formylkynurenine; cofactor Heme; rate law Allosteric feedback inhibition; recombinant; pH 7.4, 25 °C; Km(L-Tryptophan) 1.5e-05 ± 2e-06 M, concentration(unknown compound) 9.1e-08 M, kcat 3.1 ± 0.2 s^-1, Ki(L-Tryptophan) 0.00017 ± 0.0002 M
  L-Tryptophan + O2 => L-Formylkynurenine; activated by Indole-3-ethanol; cofactor Heme; rate law Allosteric feedback inhibition; recombinant; pH 7.4, 25 °C; concentration(Indole-3-ethanol) 0.0025 M, Km(L-Tryptophan) 1.6e-05 ± 3e-06 M, concentration(unknown compound) 7.5e-08 to 1e-07 M, Ki(L-Tryptophan) 0.00048 ± 5e-05 M, kcat 3.2 ± 0.4 s^-1
  L-Tryptophan + O2 => L-Formylkynurenine; activated by Indole-3-ethanol; cofactor Heme; rate law Allosteric feedback inhibition; recombinant; pH 7.4, 25 °C; Km(L-Tryptophan) 1.5e-05 ± 3e-06 M, kcat 3.5 ± 0.6 s^-1, concentration(unknown compound) 7.5e-08 to 1e-07 M, concentration(Indole-3-ethanol) 0.0051 M, Ki(L-Tryptophan) 0.001 ± 0.0001 M
  L-Tryptophan + O2 => L-Formylkynurenine; cofactor Heme; rate law Michaelis-Menten; recombinant; pH 7.4, 25 °C; kcat 2.9 s^-1, concentration(O2) 0 to 0.0008 M, Km(O2) 4.2e-05 M, concentration(unknown compound) 9.1e-08 M, concentration(L-Tryptophan) 3.6e-05 M
  L-Tryptophan + O2 => L-Formylkynurenine; inhibited by L-1-Methyltryptophan; cofactor Heme; rate law Competitive inhibition; recombinant; pH 7.4, 25 °C; concentration(L-1-Methyltryptophan) 0 to 6e-05 M, Ki(L-1-Methyltryptophan) 3.2e-05 M, concentration(L-Tryptophan) 3e-06 to 5e-05 M
  L-Tryptophan + O2 => L-Formylkynurenine; inhibited by Mitomycin C; cofactor Heme; rate law Uncompetitive inhibition; recombinant; pH 7.4, 25 °C; concentration(Mitomycin C) 0 to 0.00027 M, concentration(L-Tryptophan) 5e-06 to 5e-05 M, Ki(Mitomycin C) 2.5e-05 M
Homo sapiens: indoleamine 2,3-dioxygenase (EC 1.13.11.52), IDO1 (P14902). Source: Purification and kinetic characterization of human indoleamine 2,3-dioxygenases 1 and 2 (IDO1 and IDO2) and discovery of selective IDO1 inhibitors (PMID 21835273).
  L-Tryptophan + O2 => L-Formylkynurenine; cofactor Heme; rate law Michaelis-Menten; recombinant; pH 7, 22 °C; kcat 1 ± 0.08 s^-1, kcat/Km(L-Tryptophan) 7.09e+04 ± 2.26e+04 M^-1 s^-1, concentration(unknown compound) 1e-08 M, concentration(L-Tryptophan) 7.8e-07 to 0.0008 M, Km(L-Tryptophan) 1.41e-05 ± 4.4e-06 M
  L-Tryptophan + O2 => L-Formylkynurenine; inhibited by N-Methyl-L-tryptophan; cofactor Heme
  L-Tryptophan + O2 => L-Formylkynurenine; inhibited by Necrostatin-1; cofactor Heme
  L-Tryptophan + O2 => L-Formylkynurenine; inhibited by N-(1,3-Benzodioxol-5-yl)-2-[[5-(4-methylphenyl)-[1,3]thiazolo[2,3-c][1,2,4]triazol-3-yl]sulfanyl]acetamide; cofactor Heme
Homo sapiens: indoleamine 2,3-dioxygenase (EC 1.13.11.52), IDO1 (P14902). Source: The mechanism of substrate inhibition in human indoleamine 2,3-dioxygenase (PMID 22299628).
  O2 + L-Tryptophan => L-Formylkynurenine; cofactor Heme; rate law Substrate inhibition; recombinant; pH 8, 20 °C; concentration(L-Tryptophan) 0 to 0.001 M, concentration(unknown compound) 1e-07 M, Ki(L-Tryptophan) 6.5e-05 ± 6e-06 M, Km(L-Tryptophan) 5e-06 ± 3e-07 M, kcat 1.4 ± 0.1 s^-1, Kd(L-Tryptophan) 7e-07 ± 2e-07 M, rate const. 5.3e+05 ± 3e+04 M^-1 s^-1, concentration(O2) 0.000258 M
  O2 + L-Tryptophan => L-Formylkynurenine; cofactor Heme
  L-Tryptophan + O2 => L-Formylkynurenine; cofactor Heme
Homo sapiens: indoleamine 2,3-dioxygenase (EC 1.13.11.52), IDO1 (P14902). Source: Human indoleamine 2,3-dioxygenase-2 has substrate specificity and inhibition characteristics distinct from those of indoleamine 2,3-dioxygenase-1 (PMID 24875753).
  L-Tryptophan + O2 => L-Formylkynurenine; tissue liver; cofactor Heme; rate law Michaelis-Menten; recombinant; pH 6.5, 25 °C; concentration(unknown compound) 4e-07 to 3.4e-06 M, Km(L-Tryptophan) 2.09e-05 ± 3.95e-06 M, concentration(L-Tryptophan) 0 to 0.004 M, kcat 2.97 ± 0.2 s^-1
  L-Tryptophan + O2 => L-Formylkynurenine; tissue liver; inhibited by D-Tryptophan; cofactor Heme; rate law Inhibition; recombinant; pH 6.5, 22 °C; concentration(unknown compound) 1.5e-08 M, concentration(L-Tryptophan) 0 to 4.5e-05 M, Ki(D-Tryptophan) 0.000543 ± 3.5e-05 M
  L-Tryptophan + O2 => L-Formylkynurenine; tissue liver; inhibited by L-1-Methyltryptophan; cofactor Heme; rate law Inhibition; recombinant; pH 6.5, 22 °C; Ki(L-1-Methyltryptophan) 1.8e-05 ± 3.4e-06 M, concentration(L-Tryptophan) 0 to 4.5e-05 M, concentration(unknown compound) 1.5e-08 M
Homo sapiens: indoleamine 2,3-dioxygenase (EC 1.13.11.52), IDO1 (P14902). Source: Catalytic activity of human indoleamine 2,3-dioxygenase (hIDO1) at low oxygen (PMID 25712221).
  L-Tryptophan + O2 => L-Formylkynurenine; cofactor Heme; rate law Substrate inhibition; recombinant; pH 7, 25 °C; kcat 8.2 ± 0.3 s^-1, concentration(L-Tryptophan) 3e-06 to 0.0004 M, concentration(O2) 0.00023 M, Km(L-Tryptophan) 1.9e-05 ± 2e-06 M, Ki(L-Tryptophan) 0.000296 ± 3.4e-05 M, concentration(unknown compound) 2.19e-07 M
  O2 + L-Tryptophan => L-Formylkynurenine; cofactor Heme; rate law Partial Substrate Inhibition; recombinant; pH 7, 25 °C; kcat 8.3 ± 0.5 s^-1, concentration(O2) 0.00023 M, kcat/Km(L-Tryptophan) 4.4e+05 ± 7e+04 M^-1 s^-1, Ki(L-Tryptophan) 0.0002 ± 4.2e-05 M, Km(L-Tryptophan) 1.9e-05 ± 2.7e-06 M, concentration(unknown compound) 2.19e-07 M, Ki(L-Tryptophan) 0.001066 ± 0.00025 M, concentration(L-Tryptophan) 3e-06 to 0.005 M
  L-Tryptophan + O2 => L-Formylkynurenine; cofactor Heme; rate law Substrate inhibition; recombinant; pH 7, 25 °C; concentration(O2) 0.00023 M, concentration(L-Tryptophan) 3e-06 to 0.0004 M, Km(L-Tryptophan) 2.8e-05 ± 8e-06 M, kcat 8.7 ± 1.3 s^-1, Ki(L-Tryptophan) 0.000266 ± 8.7e-05 M, concentration(unknown compound) 2.62e-07 M
  L-Tryptophan + O2 => L-Formylkynurenine; cofactor Heme; rate law Partial Substrate Inhibition; recombinant; pH 7, 25 °C; concentration(L-Tryptophan) 3e-06 to 0.005 M, Km(L-Tryptophan) 2.9e-05 ± 9e-06 M, concentration(O2) 0.00023 M, concentration(unknown compound) 2.62e-07 M, kcat 8.9 ± 1.4 s^-1, Ki(L-Tryptophan) 0.001028 ± 0.000409 M, Ki(L-Tryptophan) 0.000174 ± 6.8e-05 M
  L-Tryptophan + O2 => L-Formylkynurenine; cofactor Heme; rate law Substrate inhibition; recombinant; pH 7, 25 °C; kcat/Km(L-Tryptophan) 3.3e+05 ± 8e+04 M^-1 s^-1, Km(L-Tryptophan) 2.11e-05 ± 3.9e-06 M, kcat 7.1 ± 0.9 s^-1, Ki(L-Tryptophan) 5.9e-05 ± 1.6e-05 M, concentration(unknown compound) 1.88e-07 M, concentration(O2) 3.45e-05 M, concentration(L-Tryptophan) 8.33e-06 to 5e-05 M
  L-Tryptophan + O2 => L-Formylkynurenine; cofactor Heme; rate law Substrate inhibition; recombinant; pH 7, 25 °C; kcat/Km(L-Tryptophan) 3.5e+05 ± 8e+04 M^-1 s^-1, concentration(L-Tryptophan) 8.33e-06 to 5e-05 M, Km(L-Tryptophan) 2.4e-05 ± 4.7e-06 M, concentration(unknown compound) 1.88e-07 M, Ki(L-Tryptophan) 7.5e-05 ± 2.4e-05 M, concentration(O2) 4.38e-05 M, kcat 8.5 ± 1.1 s^-1
  L-Tryptophan + O2 => L-Formylkynurenine; cofactor Heme; rate law Substrate inhibition; recombinant; pH 7, 25 °C; Km(L-Tryptophan) 2.07e-05 ± 5.4e-06 M, concentration(L-Tryptophan) 8.33e-06 to 5e-05 M, concentration(unknown compound) 1.88e-07 M, kcat/Km(L-Tryptophan) 4.1e+05 ± 1.3e+05 M^-1 s^-1, concentration(O2) 5.76e-05 M, kcat 8.5 ± 1.5 s^-1, Ki(L-Tryptophan) 9.5e-05 ± 4.5e-05 M
  O2 + L-Tryptophan => L-Formylkynurenine; cofactor Heme; rate law Substrate inhibition; recombinant; pH 7, 25 °C; kcat/Km(L-Tryptophan) 4.4e+05 ± 1.6e+05 M^-1 s^-1, kcat 8.9 ± 1.8 s^-1, concentration(unknown compound) 1.88e-07 M, concentration(L-Tryptophan) 8.33e-06 to 5e-05 M, Ki(L-Tryptophan) 0.0001 ± 5.7e-05 M, Km(L-Tryptophan) 2.01e-05 ± 6.2e-06 M, concentration(O2) 8.06e-05 M
  L-Tryptophan + O2 => L-Formylkynurenine; cofactor Heme; rate law Substrate inhibition; recombinant; pH 7, 25 °C; Km(L-Tryptophan) 2.34e-05 ± 9.6e-06 M, concentration(O2) 0.000115 M, kcat 9.7 ± 2.7 s^-1, Ki(L-Tryptophan) 0.000104 ± 8.3e-05 M, concentration(L-Tryptophan) 8.33e-06 to 5e-05 M, concentration(unknown compound) 1.88e-07 M, kcat/Km(L-Tryptophan) 4.1e+05 ± 2e+05 M^-1 s^-1
  L-Tryptophan + O2 => L-Formylkynurenine; cofactor Heme; rate law Substrate inhibition; recombinant; pH 7, 25 °C; concentration(L-Tryptophan) 8.33e-06 to 5e-05 M, concentration(O2) 0.00023 M, concentration(unknown compound) 2.19e-07 M, Ki(L-Tryptophan) 0.000124 ± 5.6e-05 M, kcat 10.3 ± 1.5 s^-1, kcat/Km(L-Tryptophan) 4e+05 ± 1.1e+05 M^-1 s^-1, Km(L-Tryptophan) 2.56e-05 ± 5.6e-06 M
  L-Tryptophan + O2 => L-Formylkynurenine; cofactor Heme; rate law Substrate inhibition; recombinant; pH 7, 25 °C; kcat 3.7 ± 0.4 s^-1, kcat/Km(O2) 1.5e+05 ± 4e+04 M^-1 s^-1, concentration(unknown compound) 1.88e-07 M, concentration(O2) 1.15e-05 to 0.00023 M, Ki(O2) 0.000468 ± 0.000175 M, Km(O2) 2.37e-05 ± 6.4e-06 M, concentration(L-Tryptophan) 8.33e-06 M
  O2 + L-Tryptophan => L-Formylkynurenine; cofactor Heme; rate law Substrate inhibition; recombinant; pH 7, 25 °C; kcat/Km(O2) 1.7e+05 ± 5e+04 M^-1 s^-1, Ki(O2) 0.000572 ± 0.000234 M, Km(O2) 2.4e-05 ± 6.2e-06 M, kcat 4.2 ± 0.4 s^-1, concentration(unknown compound) 1.88e-07 M, concentration(O2) 1.15e-05 to 0.00023 M, concentration(L-Tryptophan) 1e-05 M
  L-Tryptophan + O2 => L-Formylkynurenine; cofactor Heme; rate law Substrate inhibition; recombinant; pH 7, 25 °C; concentration(O2) 1.15e-05 to 0.00023 M, kcat/Km(O2) 2.8e+05 ± 5e+04 M^-1 s^-1, concentration(L-Tryptophan) 1.33e-05 M, Ki(O2) 0.00227 ± 0.001635 M, kcat 4.1 ± 0.2 s^-1, concentration(unknown compound) 1.88e-07 M, Km(O2) 1.42e-05 ± 2.3e-06 M
  L-Tryptophan + O2 => L-Formylkynurenine; cofactor Heme; rate law Substrate inhibition; recombinant; pH 7, 25 °C; concentration(unknown compound) 1.88e-07 M, Ki(O2) 0.004101 ± 0.002974 M, kcat/Km(O2) 3.8e+05 ± 4e+04 M^-1 s^-1, concentration(L-Tryptophan) 1.67e-05 M, concentration(O2) 1.15e-05 to 0.00023 M, kcat 4.4 ± 0.1 s^-1, Km(O2) 1.15e-05 ± 1.2e-06 M
  L-Tryptophan + O2 => L-Formylkynurenine; cofactor Heme; rate law Michaelis-Menten; recombinant; pH 7, 25 °C; concentration(unknown compound) 1.88e-07 M, concentration(L-Tryptophan) 2e-05 M, concentration(O2) 1.15e-05 to 0.00023 M, Km(O2) 1.4e-05 ± 1.2e-06 M, kcat/Km(O2) 3.4e+05 ± 3e+04 M^-1 s^-1, kcat 4.8 ± 0.1 s^-1
  O2 + L-Tryptophan => L-Formylkynurenine; cofactor Heme; rate law Michaelis-Menten; recombinant; pH 7, 25 °C; concentration(O2) 4.6e-06 to 0.000348 M, concentration(unknown compound) 2.19e-07 M, Km(O2) 1.86e-05 ± 6e-07 M, kcat 5.8 ± 0.1 s^-1, concentration(L-Tryptophan) 5e-05 M, kcat/Km(O2) 3.1e+05 ± 1e+04 M^-1 s^-1
  O2 + L-Tryptophan => L-Formylkynurenine; inhibited by 1-Methyltryptophan; cofactor Heme; rate law Competitive inhibition; recombinant; pH 7, 25 °C; concentration(L-Tryptophan) 1e-05 to 2.33e-05 M, concentration(unknown compound) 1.6e-07 to 1.88e-07 M, Ki(1-Methyltryptophan) 5.2e-06 ± 3e-07 M, concentration(O2) 4.61e-05 M
  L-Tryptophan + O2 => L-Formylkynurenine; inhibited by 1-Methyltryptophan; cofactor Heme; rate law Noncompetitive inhibition; recombinant; pH 7, 25 °C; concentration(O2) 3.45e-05 to 5.76e-05 M, concentration(unknown compound) 1.6e-07 to 1.88e-07 M, concentration(L-Tryptophan) 1.67e-05 M, Ki(1-Methyltryptophan) 5.2e-06 ± 8e-07 M
  O2 + L-Tryptophan => L-Formylkynurenine; inhibited by Norharmane; cofactor Heme; rate law Noncompetitive inhibition; recombinant; pH 7, 25 °C; concentration(O2) 4.61e-05 M, concentration(unknown compound) 1.6e-07 to 1.88e-07 M, Ki(Norharmane) 3e-05 ± 1.6e-05 M, concentration(L-Tryptophan) 1e-05 to 2.33e-05 M
  O2 + L-Tryptophan => L-Formylkynurenine; inhibited by Norharmane; cofactor Heme; rate law Competitive inhibition; recombinant; pH 7, 25 °C; concentration(unknown compound) 1.6e-07 to 1.88e-07 M, concentration(O2) 3.45e-05 to 5.76e-05 M, concentration(L-Tryptophan) 1.67e-05 M, Ki(Norharmane) 1.2e-05 ± 7e-06 M